Complex: SNARE complex (SNAP23, STX4)
Species: Homo sapiens
Database: CORUM
Description: SNARE (N-ethylmaleimide-sensitive factor attachment protein receptor) complexes are responsible for membrane fusion in the secretory pathway. 2 syntaxin t-SNAREs, syntaxin 2 and 4 localize to granules and open canalicular membranes and together with the general target membrane SNAP receptor (t-SNARE) protein SNAP-23 they appear to make up the heterodimeric t-SNAREs required for lysosome exocytosis.
Synonyms: t-SNARE
Functions: vesicle fusion; synaptic vesicle exocytosis; SNARE complex; synaptic vesicle transport; membrane fusion; calcium ion regulated lysosome exocytosis
Cell line: human DNA inserted into pQE-9 vector
Purification: coimmunoprecipitation; electron microscopy
Reference: PMID 10961877

Subunits (2):
- SNAP23 (synaptosome associated protein 23): Synaptosomal-associated protein 23
- STX4 (syntaxin 4): Syntaxin-4
